MNXR130124: L-lactate dehydrogenase

Reaction: deamido-NAD(+) + (S)-lactate = pyruvate + nicotinamide hypoxanthine dinucleotide
Mass and charge balanced.
EC numbers: 1.1.1.27 (L-lactate dehydrogenase)

The same reaction in each source database:
- SABIO-RK 10884: Pyruvate + H+ + Deamino-NADH = L-Lactate + Deamino-NAD+
